# CLC
Organism: Homo sapiens
Identifier: Q05315
Protein name: Galectin-10

Regulation collected from pathway and interaction resources:
1. RUNX2 (Runt-related transcription factor 2) induces transcription of CLC [NTNU.Curated; PMID 11441910]
2. YY1 (Transcriptional repressor protein YY1) represses transcription of CLC [ExTRI, NTNU.Curated; PMID 11441910]
3. Transcription factors without a cited paper, each regulates transcription of CLC: STAT1 [PAZAR, RegNetwork, TRED, DoRothEA confidence A]
4. Binding partners, no direction known: CLC [HINT, HuRI, IntAct; PMID 31123109, 25416956, 32296183]

Intercellular roles and location: extracellular, intracellular